Pathway figure: Prioritized genes in apoptosis and TNFR2 signaling pathways
Paper: Prioritizing genes responsible for host resistance to influenza using network approaches. Suying Bao, et al. BMC Genomics. 2013;14(1):816. PMC4046670, F6
Text mining of the figure suggests these Homo sapiens genes: FAS, TRA, BAD

Caption: Prioritized genes in apoptosis and TNFR2 signaling pathways. The graphical representation of the pathways is generated by the ingenuity pathway analysis (IPA) tool. The prioritized genes were highlighted by red dotted circles. The apoptosis and TNFR2 signaling pathways were extracted from the “canonical pathway” mappings. Genes are color coded by their differential expression levels between resistance and susceptible mouse strains. In particular, the genes with higher expression in susceptible mice than in resistance mice were colored red; whereas those having lower expression in susceptible than resistance mice were shown in green. The symbols used to represent molecules and relationships were illustrated in the legend.
